Left side:
- dTDP-beta-L-evernosamine [dTDP-β-L-evernosamine(1−)]: CHEBI:77144; formula C18H30N3O13P2, charge -1; SMILES CO[C@H]1[C@H](C)O[C@H](OP(=O)([O-])OP(=O)([O-])OC[C@H]2O[C@@H](n3cc(C)c(=O)[nH]c3=O)C[C@@H]2O)C[C@]1(C)[NH3+]
- NADPH [NADPH(4−)]: CHEBI:57783; formula C21H26N7O17P3, charge -4; SMILES NC(=O)C1=CN([C@@H]2O[C@H](COP(=O)([O-])OP(=O)([O-])OC[C@H]3O[C@@H](n4cnc5c(N)ncnc54)[C@H](OP(=O)([O-])[O-])[C@@H]3O)[C@@H](O)[C@H]2O)C=CC1
- O2 [dioxygen]: CHEBI:15379; formula O2, charge 0; SMILES O=O
Right side:
- dTDP-N-hydroxy-beta-L-evernosamine [dTDP-N-hydroxy-β-L-evernosamine(2−)]: CHEBI:77143; formula C18H29N3O14P2, charge -2; SMILES CO[C@H]1[C@H](C)O[C@H](OP(=O)([O-])OP(=O)([O-])OC[C@H]2O[C@@H](n3cc(C)c(=O)[nH]c3=O)C[C@@H]2O)C[C@]1(C)NO
- NADP(+) [NADP(3−)]: CHEBI:58349; formula C21H25N7O17P3, charge -3; SMILES NC(=O)c1ccc[n+]([C@@H]2O[C@H](COP(=O)([O-])OP(=O)([O-])OC[C@H]3O[C@@H](n4cnc5c(N)ncnc54)[C@H](OP(=O)([O-])[O-])[C@@H]3O)[C@@H](O)[C@H]2O)c1
- H2O [water]: CHEBI:15377; formula H2O, charge 0; SMILES O
Reaction SMILES (left to right): CO[C@H]1[C@H](C)O[C@H](OP(=O)([O-])OP(=O)([O-])OC[C@H]2O[C@@H](N3C=C(C)C(=O)NC3=O)C[C@@H]2O)C[C@]1(C)[NH3+].NC(=O)C1=CN([C@@H]2O[C@H](COP(=O)([O-])OP(=O)([O-])OC[C@H]3O[C@@H](N4C=NC5=C4N=CN=C5N)[C@H](OP(=O)([O-])[O-])[C@@H]3O)[C@@H](O)[C@H]2O)C=CC1.O=O>>CO[C@H]1[C@H](C)O[C@H](OP(=O)([O-])OP(=O)([O-])OC[C@H]2O[C@@H](N3C=C(C)C(=O)NC3=O)C[C@@H]2O)C[C@]1(C)NO.NC(=O)C1=CC=C[N+]([C@@H]2O[C@H](COP(=O)([O-])OP(=O)([O-])OC[C@H]3O[C@@H](N4C=NC5=C4N=CN=C5N)[C@H](OP(=O)([O-])[O-])[C@@H]3O)[C@@H](O)[C@H]2O)=C1.[H]O[H]
Status: approved, chemically balanced.

Enzymes curated in Swiss-Prot (1 proteins, 1 organisms):
- Micromonospora sp. (strain ATCC 39149 / NRRL 15099 / SCC 1413): evdC, L-evernosamine nitrososynthase (C4RPA1; physiological direction left-to-right; experimental; PMID:18983146, PMID:20866105, PMID:23885759)

Literature: PMID:18983146, PMID:20866105

These participants make up RHEA:40559: dTDP-beta-L-evernosamine + NADPH + O2 = dTDP-N-hydroxy-beta-L-evernosamine + NADP(+) + H2O
Cross-references: MetaCyc RXN-15228; KEGG R10662
Comment: RHEA:40559 part of RHEA:40555
